Curated chemical-gene interactions, Comparative Toxicogenomics Database
Organism: Drosophila melanogaster

The compound results in decreased activity of protein:
- Cat (PMID 24231732)

Interactions in context:
- the compound inhibits the reaction [Acrylamide results in increased expression of ACHE protein] (PMID 24231732)
- the compound inhibits the reaction [Acrylamide results in decreased expression of CAT protein] (PMID 24231732)

Effects on cell and tissue processes:
- the compound inhibits the reaction [Acrylamide results in decreased cell redox homeostasis], in Head (PMID 24231732)
- the compound inhibits the reaction [Acrylamide results in decreased cell redox homeostasis], in Torso (PMID 24231732)
- the compound inhibits the reaction [[Acrylamide results in decreased cell redox homeostasis] which results in decreased abundance of Sulfhydryl Compounds], in Head (PMID 24231732)
- the compound inhibits the reaction [[Acrylamide results in decreased cell redox homeostasis] which results in decreased abundance of Sulfhydryl Compounds], in Torso (PMID 24231732)
- the compound inhibits the reaction [Acrylamide results in increased dopamine metabolic process], in Head (PMID 24231732)
- the compound inhibits the reaction [Acrylamide results in increased dopamine metabolic process], in Torso (PMID 24231732)
- the compound inhibits the reaction [[Acrylamide results in increased dopamine metabolic process] which results in decreased abundance of Dopamine], in Head (PMID 24231732)
- the compound inhibits the reaction [[Acrylamide results in increased dopamine metabolic process] which results in decreased abundance of Dopamine], in Torso (PMID 24231732)
- the compound inhibits the reaction [Acrylamide results in increased glutathione metabolic process], in Head (PMID 24231732)
- the compound inhibits the reaction [Acrylamide results in increased glutathione metabolic process], in Torso (PMID 24231732)
- the compound inhibits the reaction [[Acrylamide results in increased glutathione metabolic process] which results in decreased abundance of Glutathione], in Head (PMID 24231732)
- the compound inhibits the reaction [[Acrylamide results in increased glutathione metabolic process] which results in decreased abundance of Glutathione], in Torso (PMID 24231732)
- the compound results in increased glutathione metabolic process, in Head (PMID 27026137)
- the compound results in increased glutathione metabolic process, in Torso (PMID 24231732)
- [the compound results in increased glutathione metabolic process] which results in increased abundance of Glutathione, in Head (PMID 27026137)
- [the compound results in increased glutathione metabolic process] which results in increased abundance of Glutathione, in Torso (PMID 24231732)
- the compound promotes the reaction [[Acrylamide results in increased positive regulation of transferase activity] which results in increased glutathione transferase activity], in Head (PMID 24231732)
- the compound promotes the reaction [[Acrylamide results in increased positive regulation of transferase activity] which results in increased glutathione transferase activity], in Torso (PMID 24231732)
- [the compound results in increased positive regulation of transferase activity] which results in increased glutathione transferase activity, in Head (PMID 24231732)
- the compound inhibits the reaction [Acrylamide results in decreased negative gravitaxis] (PMID 24231732)
- the compound inhibits the reaction [Acrylamide results in increased negative regulation of ATP citrate synthase activity], in Head (PMID 24231732)
- the compound inhibits the reaction [Acrylamide results in increased negative regulation of ATP citrate synthase activity], in Torso (PMID 24231732)
- [[citralva co-treated with citronellal co-treated with the compound] results in decreased voltage-gated monoatomic ion channel activity] which results in increased negative regulation of monoatomic ion transmembrane transport, in Photoreceptor Cells, Cells, Cultured (PMID 10600760)
- the compound inhibits the reaction [Acrylamide results in increased negative regulation of oxidoreductase activity], in Head (PMID 24231732)
- the compound inhibits the reaction [Acrylamide results in increased negative regulation of oxidoreductase activity], in Torso (PMID 24231732)
- the compound inhibits the reaction [[Acrylamide results in increased negative regulation of oxidoreductase activity] which results in decreased oxidoreductase activity, acting on NAD(P)H], in Head (PMID 24231732)
- the compound inhibits the reaction [[Acrylamide results in increased negative regulation of oxidoreductase activity] which results in decreased oxidoreductase activity, acting on NAD(P)H], in Torso (PMID 24231732)
- the compound inhibits the reaction [[[Acrylamide results in increased negative regulation of oxidoreductase activity] which results in decreased oxidoreductase activity, acting on NAD(P)H] which results in decreased thioredoxin-disulfide reductase activity], in Head (PMID 24231732)
- the compound inhibits the reaction [[[Acrylamide results in increased negative regulation of oxidoreductase activity] which results in decreased oxidoreductase activity, acting on NAD(P)H] which results in decreased thioredoxin-disulfide reductase activity], in Torso (PMID 24231732)
- the compound results in increased negative regulation of reactive oxygen species biosynthetic process, in Head (PMID 24231732)
- the compound results in increased negative regulation of reactive oxygen species biosynthetic process, in Torso (PMID 24231732)
- [the compound results in increased negative regulation of reactive oxygen species biosynthetic process] which results in decreased abundance of Peroxides, in Torso (PMID 24231732)
- the compound inhibits the reaction [Acrylamide results in increased negative regulation of succinate dehydrogenase activity], in Head (PMID 24231732)
- the compound inhibits the reaction [Acrylamide results in increased negative regulation of succinate dehydrogenase activity], in Torso (PMID 24231732)
- the compound inhibits the reaction [Acrylamide results in increased negative regulation of superoxide dismutase activity], in Torso (PMID 24231732)
- the compound results in increased positive regulation of oxidoreductase activity, in Head (PMID 24231732)
- the compound results in increased positive regulation of oxidoreductase activity, in Torso (PMID 24231732)
- [the compound results in increased positive regulation of oxidoreductase activity] which results in increased thioredoxin-disulfide reductase activity, in Head (PMID 24231732)
- [the compound results in increased positive regulation of oxidoreductase activity] which results in increased thioredoxin-disulfide reductase activity, in Torso (PMID 24231732)
- the compound inhibits the reaction [Acrylamide results in increased positive regulation of reactive oxygen species biosynthetic process], in Head (PMID 24231732)
- the compound inhibits the reaction [Acrylamide results in increased positive regulation of reactive oxygen species biosynthetic process], in Torso (PMID 24231732)
- the compound inhibits the reaction [[Acrylamide results in increased positive regulation of reactive oxygen species biosynthetic process] which results in increased abundance of Peroxides], in Head (PMID 24231732)
- the compound inhibits the reaction [[Acrylamide results in increased positive regulation of reactive oxygen species biosynthetic process] which results in increased abundance of Peroxides], in Torso (PMID 24231732)
- the compound results in increased positive regulation of superoxide dismutase activity, in Torso (PMID 24231732)
- the compound promotes the reaction [Acrylamide results in increased positive regulation of transferase activity], in Head (PMID 24231732)
- the compound promotes the reaction [Acrylamide results in increased positive regulation of transferase activity], in Torso (PMID 24231732)
- the compound results in increased positive regulation of transferase activity, in Head (PMID 24231732)
- the compound results in decreased protein oxidation, in Head (PMID 24231732)
- the compound results in decreased protein oxidation, in Torso (PMID 24231732)
- [citralva co-treated with citronellal co-treated with the compound] results in decreased voltage-gated monoatomic ion channel activity, in Photoreceptor Cells, Cells, Cultured (PMID 10600760)

Compound: geraniol (MeSH C007836)
